hsa-miR-301b-5p
Mus musculus, miRTarBase

Content: experimentally tested microRNA to target interactions; genes are those of the organism named

Weak evidence from HITS-CLIP聽, PMID 24038734 (2):
- Baz2a (bromodomain adjacent to zinc finger domain, 2A)
- Slfn5 (schlafen 5)
